ethylsulfenate (cpd25640) in ModelSEED biochemistry

formula C2H6OS, charge 0, mass 78.0; SMILES CCSO; InChIKey HRKZEUPYFXLVQW-UHFFFAOYSA-N

Synonyms: ethylsulfenic acid

MetaCyc CPD-9311

Formed in:
- H2O + 3-(ethylsulfinyl)-L-alanine <=> NH3 + Pyruvate + ethylsulfenate (rxn25230, EC 4.4.1.4)
- 3-(ethylsulfinyl)-L-alanine <=> Dehydroalanine + ethylsulfenate (rxn42541)
Consumed in:
- 2 ethylsulfenate => H2O + diethyl thiosulfinate (rxn46282)